MNXR104187: Galactose/N-acetylglucosamine 6-O-sulfotransferase, Golgi apparatus

Reaction: adenosine 3',5'-bisphosphate (MNXM1103458) + Keratan sulfate I biosynthesis, precursor 32 (MNXM11970) = 3'-phosphoadenylyl sulfate (MNXM1104555) + Keratan sulfate I biosynthesis, precursor 31 (MNXM11969)
Not balanced or not checked.
Compounds:
- adenosine 3',5'-bisphosphate (MNXM1103458; chebi:58343), C10H11N5O10P2, charge -4, SMILES NC1=NC=NC2=C1N=CN2[C@@H]1O[C@H](COP(=O)([O-])[O-])[C@@H](OP(=O)([O-])[O-])[C@H]1O
- Keratan sulfate I biosynthesis, precursor 32 (MNXM11970; biggM:ksi_pre32)
- 3'-phosphoadenylyl sulfate (MNXM1104555; chebi:58339), C10H11N5O13P2S, charge -4, SMILES NC1=NC=NC2=C1N=CN2[C@@H]1O[C@H](COP(=O)([O-])OS(=O)(=O)[O-])[C@@H](OP(=O)([O-])[O-])[C@H]1O
- Keratan sulfate I biosynthesis, precursor 31 (MNXM11969; biggM:ksi_pre31)

The same reaction in each source database:
- BiGG S6T13g (Galactose/N-acetylglucosamine 6-O-sulfotransferase, Golgi apparatus): H+ + Keratan sulfate I biosynthesis, precursor 32 + Adenosine 3',5'-bisphosphate = Keratan sulfate I biosynthesis, precursor 31 + 3'-Phosphoadenylyl sulfate
